Target: PLEKHG1
Organism: Homo sapiens
Identifier: Q9ULL1
Protein name: Pleckstrin homology domain-containing family G member 1

Regulation collected from pathway and interaction resources:
ATM (Serine-protein kinase ATM) acts on PLEKHG1 [SPIKE; PMID 17525332]
FOXP3 (Forkhead box protein P3) regulates transcription of PLEKHG1 [HTRIdb; PMID 20554955]

Intercellular roles and location: intracellular